(Glc)4 (GlcNAc)2 (Man)4
KEGG glycan G05056

Properties
* Mass: 1721.5
* Composition: (Glc)4 (GlcNAc)2 (Man)4

Cross-references
* CCSD
* GlyTouCan: G81147VU
* JCGGDB: JCGG-STR011381
